Pathway: polypeptide chain elongation
Organism: Streptococcus pneumoniae serotype 4 (strain ATCC BAA-334 / TIGR4)

Class: Protein biosynthesis

Member: Elongation factor P, gene efp (SP_0435), UniProt P64042
  Location: Cytoplasm
  Function: Involved in peptide bond synthesis. Stimulates efficient translation and peptide-bond synthesis on native or reconstituted 70S ribosomes in vitro. Probably functions indirectly by altering the affinity of the ribosome for aminoacyl-tRNA, thus increasing their reactivity as acceptors for peptidyl transferase.
  Evidence for the pathway: by sequence model
